Organism: Escherichia coli (strain K12)

Sub-pathway: ADP-L-glycero-beta-D-manno-heptose from D-glycero-beta-D-manno-heptose 7-phosphate
Step 1 of 4: Bifunctional protein HldE, gene hldE (b3052), UniProt P76658, EC 2.7.1.167, 2.7.7.70
  D-glycero-beta-D-manno-heptose 7-phosphate + ATP = D-glycero-beta-D-manno-heptose 1,7-bisphosphate + ADP + H(+) [RHEA:27473] PMID:11751812
  D-glycero-beta-D-manno-heptose 1-phosphate + ATP + H(+) = ADP-D-glycero-beta-D-manno-heptose + diphosphate [RHEA:27465] PMID:11751812
  Function: Catalyzes the phosphorylation of D-glycero-D-manno-heptose 7-phosphate at the C-1 position to selectively form D-glycero-beta-D-manno-heptose-1,7-bisphosphate.
  Function: Catalyzes the ADP transfer from ATP to D-glycero-beta-D-manno-heptose 1-phosphate, yielding ADP-D-glycero-beta-D-manno-heptose.
Step 2 of 4: D-glycero-beta-D-manno-heptose-1,7-bisphosphate 7-phosphatase, gene gmhB (b0200), UniProt P63228, EC 3.1.3.82
  D-glycero-beta-D-manno-heptose 1,7-bisphosphate + H2O = D-glycero-beta-D-manno-heptose 1-phosphate + phosphate [RHEA:28518] PMID:11751812, PMID:16990279, PMID:20050614, PMID:20050615, PMID:31449400
  Cofactors: Mg(2+), Mn(2+), Co(2+), Zn(2+)
  Location: Cytoplasm
  Function: Converts the D-glycero-beta-D-manno-heptose 1,7-bisphosphate (beta-HBP) intermediate into D-glycero-beta-D-manno-heptose 1-phosphate by removing the phosphate group at the C-7 position.
  Evidence for the pathway: experimental (PMID:11751812, PMID:16990279, PMID:20050615)
Step 3 of 4: Bifunctional protein HldE, gene hldE (b3052), UniProt P76658, EC 2.7.1.167, 2.7.7.70
  D-glycero-beta-D-manno-heptose 7-phosphate + ATP = D-glycero-beta-D-manno-heptose 1,7-bisphosphate + ADP + H(+) [RHEA:27473] PMID:11751812
  D-glycero-beta-D-manno-heptose 1-phosphate + ATP + H(+) = ADP-D-glycero-beta-D-manno-heptose + diphosphate [RHEA:27465] PMID:11751812
Step 4 of 4: ADP-L-glycero-D-manno-heptose-6-epimerase, gene hldD (b3619), UniProt P67910, EC 5.1.3.20
  ADP-D-glycero-beta-D-manno-heptose = ADP-L-glycero-beta-D-manno-heptose [RHEA:17577] PMID:7929099
  Cofactors: NADP(+), NAD(+)
  Regulation: Completely inhibited by ADP and ADP-glucose, and partially inhibited by ATP and NADH.

Pathway: ADP-L-glycero-beta-D-manno-heptose biosynthesis (nucleotide-sugar biosynthesis) in Escherichia coli (strain K12).
